Text mining of the figure suggests these Homo sapiens genes: AKT2, TAX1BP3, AKT3, RHD, AKT1, EPOR

Caption: Diagram represents an erythroblast cell during mitotic replication under conditions of stress. Proteins encoded by genes clustering with Cldn13 in microarray data are in red. KITL and its receptor KIT signal through PI3K and regulate BIRC5 (Survivin) and CDCA8 (Borealin) expression through interaction with MAD2L1 (MAD2) , , . PI3K/AKt phosphorylate and activate GATA1 which physically interacts with retinoblastoma (RB1) and E2F2 . PI3K has been shown to be upstream of Claudin family members , potentially linking this pathway with CLDN13 (broken arrow). Claudin family members have been shown to physically interact with MPDZ (MUPP1) (a binding partner of KIT) and TJP1 (ZO-1), a TJ component which interacts with EPB4.1 (4.1R) (a key cytoskeletal component linking mitotic microtubules to the plasma membrane Band-3 complex ). Under hypoxic conditions BMP4 signals through SMAD proteins (including SMAD5) , , a cascade regulating the transcription factors TAL1, GATA1, ELKF (not shown) and RUNX1 , . Downstream targets of these factors include TRIM10 (HERF1) , RHD and GYPA , . Progression through the cell cycle may be controlled by regulation of CDK4/6 by CDKN2D . Artwork by www.wishpress.com.
Paper: Claudin 13, a Member of the Claudin Family Regulated in Mouse Stress Induced Erythropoiesis. Pamela D. Thompson, et al. PLoS One. 2010;5(9):e12667. PMC2937028, Figure 7
Pathway figure: Claudin 13, a Member of the Claudin Family Regulated in Mouse Stress Induced Erythropoiesis
